Biosynthesis of 12-ketomethymycin N-oxide in Streptomyces sp.  AM4900

Organism: Streptomyces sp.  AM4900 (NCBI taxon 1931)
Biosynthetic class: PKS, Type I
Locus: LC596414.1. Evidence linking the locus to the compound: Heterologous expression [doi:10.1093/bbb/zbaa111]
Annotation: completeness unknown, quality high, entry pending.

Compounds
- 12-ketomethymycin N-oxide: C25H41NO8, 483.2832 Da; class Cyclic polyketide, Lactone; SMILES O=C([C@H](C)[C@@H](OC1[C@H](O)[C@@H]([N+](C)([O-])C)C[C@@H](C)O1)[C@@H](C)C[C@H]2C)O[C@H](C(C)=O)[C@H](C)/C=C/C2=O; bioactivity: cytotoxic at 50.0 micromolar; structure evidence: NMR [doi:10.1093/bbb/zbaa111]; database ids pubchem:162370993

Genes, in cluster order
- orf1 (BCN92174.1): hypothetical protein
- msrA (BCN92175.1): peptide-methionine (S)-S-oxide reductase
- pikR2 (BCN92176.1): 23S rRNA methyltransferase. predicted role: resistance
- pikR1 (BCN92177.1): 23S rRNA methyltransferase. predicted role: resistance
- pikAI (BCN92178.1): modular polyketide synthase. predicted role: biosynthetic; domain order PKS_KS(Hybrid-KS) - PKS_AT - PKS_PP - PKS_KS(Modular-KS) - PKS_AT - PKS_DHt - PKS_KR - ACP - PKS_KS(Modular-KS) - PKS_AT - PKS_DH - PKS_KR - PKS_PP
- pikAII (BCN92179.1): modular polyketide synthase. predicted role: biosynthetic; domain order PKS_Docking_Nterm - PKS_KS(Modular-KS) - PKS_AT - PKS_KR - PKS_PP - PKS_KS(Modular-KS) - PKS_AT - PKS_DH - PKS_ER - PKS_KR - PKS_PP - PKS_Docking_Cterm
- pikAIII (BCN92180.1): modular polyketide synthase. predicted role: biosynthetic; domain order PKS_Docking_Nterm - PKS_KS(Modular-KS) - PKS_AT - PKS_KR - ACP - PKS_Docking_Cterm
- pikAIV (BCN92181.1): modular polyketide synthase. predicted role: biosynthetic; domain order PKS_KS(Modular-KS) - PKS_AT - ACP - Thioesterase
- pikAV (BCN92182.1): thioesterase. predicted role: biosynthetic, additional; domain order Thioesterase
- desVIII (BCN92183.1): narbonolide/10-deoxymethynolide desosaminyltransferase auxiliary protein. predicted role: biosynthetic, additional; domains p450
- desVII (BCN92184.1): narbonolide/10-deoxymethynolide desosaminyltransferase. predicted role: biosynthetic, additional; domains MGT
- desVI (BCN92185.1): dTDP-3-amino-3,4, 6-trideoxy-alpha-D-glucopyranose N,N-dimethyltransferase. predicted role: biosynthetic, additional
- desR (BCN92186.1): beta-glucosidase
- desV (BCN92187.1): dTDP-3-amino-3,4,6-trideoxy-alpha-D-glucose transaminase. predicted role: biosynthetic, additional; domain order Aminotran_1_2
- desIV (BCN92188.1): dTDP-glucose 4,6-dehydratase. predicted role: biosynthetic, additional; domain order NAD_binding_4
- desIII (BCN92189.1): glucose-1-phosphate thymidylyltransferase. predicted role: biosynthetic, additional; domains NTP_transf_3
- desII (BCN92190.1): dTDP-4-amino-4,6-dideoxy-D-glucose ammonia-lyase
- desI (BCN92191.1): dTDP-4-amino-4,6-dideoxy-D-glucose transaminase. predicted role: biosynthetic, additional; domain order Aminotran_1_2
- pikC (BCN92192.1): cytochrome P450 hydroxylase. predicted role: biosynthetic, additional; domains p450
- pikD (BCN92193.1): LuxR-family transcriptional regulator. predicted role: regulatory
- orf21 (BCN92194.1): carbohydrate kinase. predicted role: biosynthetic, additional
- orf22 (BCN92195.1): methionine adenosyltransferase

References: doi:10.1093/bbb/zbaa111